Pathway figure: Plasmin is produced when S100A10 (P11) combines to plasminogen and (or) plasminogen activator, and the plasmin can promote the transformation of pro-MMPs to MMPs, such as MMP-2 and MMP-9
Paper: Critical role and its underlying molecular events of the plasminogen receptor, S100A10 in malignant tumor and non-tumor diseases. Chunyuan Li, et al. J Cancer. 2020;11(4):826-836. PMC6959022, F1

Caption: The plasmin is produced when S100A10 (P11) combines to plasminogen and (or) plasminogen activator, and the plasmin can promote the transformation of pro-MMPs to MMPs, such as MMP-2 and MMP-9. Both the plasmin and MMPs collectively promote the tumor progression, including invasion and metastasis. Ras oncogene activates S100A10 expression which activates plasminogen to generate plasmin, and upregulates expression level of plasmin, MMP-2 and MMP-9, which depends on S100A10. DLC1 can competitively combine to S100A10 with annexinA2 (P36), resulting in the separation of P11 and P36 and consequent the ubiquitination degradation of P11, which inhibits tumor progression. S100A10 is associated with depression-like symptoms through affecting the location of 5-HT1B receptor on the cell surface. RAS can increase the transcription of S100A10 through its signaling pathway, resulting in increased expression of S100A10 and consequent generation of plasmin.
